One subsystem of OptFlux repository model iMA871, a genome-scale metabolic model of an organism that the file does not name: 6 reactions and 21 genes.

1. S-adenosylmethionine decarboxylase, EC 4.1.1.50
   S-Adenosyl-L-methionine, S-Adenosyl-L-methionine; Acylcarnitine <=> S-Adenosylmethioninamine_C14H23N6O3S + CO2_CO2  (cytoplasm)
   Genes: g54311

2. Amidase/acetamidase, EC 3.5.1.4
   4-Guanidino-butanamide => 4-Guanidino-butanoate + NH3_H3N  (cytoplasm)
   Genes: ((((((((((((g194059 or g35556) or g36604) or g121987) or g191243) or g181662) or g40014) or g121710) or g188491) or g38912) or g48084) or g54468) or g210891) or g181881

3. Argininosuccinate synthase, EC 6.3.4.5
   L-Aspartate_C4H7NO4 + ATP_C10H16N5O13P3 + L-Citrulline_C6H13N3O3 <=> AMP_C10H14N5O7P + Argininosuccinate + Pyrophosphate_H4O7P2  (cytoplasm)
   Genes: g43683 or g40489

4. Argininosuccinate lyase, EC 4.3.2.1
   Argininosuccinate <=> L-Arginine_C6H14N4O2 + Fumarate_C4H4O4  (cytoplasm)
   Genes: g51912

5. Arginase (argA), EC 3.5.3.1
   H2O_H2O + L-Arginine_C6H14N4O2 => L-Ornithine_C5H12N2O2 + Urea_CH4N2O  (cytoplasm)
   Genes: g55582

6. Ornithine transaminase, EC 2.6.1.13
   L-Ornithine_C5H12N2O2 + 2-Oxoglutarate_C5H6O5 => L-Glutamate 5-semialdehyde_C5H9NO3 + L-Glutamate_C5H9NO4  (cytoplasm)
   Genes: g54525 or g48081

Subsystem: Arginine metabolism